Curated chemical-gene interactions, Comparative Toxicogenomics Database
Organism: Mus musculus

Interactions in context:
- [Huang Qi co-treated with Coptidis rhizoma extract co-treated with Aconitic Acid co-treated with the compound] inhibits the reaction [[Streptozocin co-treated with NG-Nitroarginine Methyl Ester] results in increased expression of ACTA2 mRNA] (PMID 38282657)
- the compound inhibits the reaction [bisphenol A results in increased expression of AHR protein] (PMID 38042274)
- [Huang Qi co-treated with Coptidis rhizoma extract co-treated with Aconitic Acid co-treated with the compound] inhibits the reaction [[Streptozocin co-treated with NG-Nitroarginine Methyl Ester] results in decreased expression of ATF3 mRNA] (PMID 38282657)
- [Huang Qi co-treated with Coptidis rhizoma extract co-treated with Aconitic Acid co-treated with the compound] inhibits the reaction [[Streptozocin co-treated with NG-Nitroarginine Methyl Ester] results in decreased expression of ATF3 protein] (PMID 38282657)
- the compound inhibits the reaction [bisphenol A results in decreased activity of CAT protein] (PMID 38042274)
- [Huang Qi co-treated with Coptidis rhizoma extract co-treated with Aconitic Acid co-treated with the compound] inhibits the reaction [[Streptozocin co-treated with NG-Nitroarginine Methyl Ester] results in decreased expression of CELF2 mRNA] (PMID 38282657)
- [Huang Qi co-treated with Coptidis rhizoma extract co-treated with Aconitic Acid co-treated with the compound] inhibits the reaction [[Streptozocin co-treated with NG-Nitroarginine Methyl Ester] results in decreased expression of CELF2 protein] (PMID 38282657)
- [Huang Qi co-treated with Coptidis rhizoma extract co-treated with Aconitic Acid co-treated with the compound] inhibits the reaction [[Streptozocin co-treated with NG-Nitroarginine Methyl Ester] results in decreased expression of CPEB2 mRNA] (PMID 38282657)
- [Huang Qi co-treated with Coptidis rhizoma extract co-treated with Aconitic Acid co-treated with the compound] inhibits the reaction [[Streptozocin co-treated with NG-Nitroarginine Methyl Ester] results in decreased expression of CPEB2 protein] (PMID 38282657)
- the compound inhibits the reaction [bisphenol A results in increased secretion of CRP protein] (PMID 38042274)
- the compound inhibits the reaction [bisphenol A results in increased expression of CYP1A1 mRNA] (PMID 38042274)
- the compound inhibits the reaction [bisphenol A results in increased expression of CYP1B1 mRNA] (PMID 38042274)
- [Huang Qi co-treated with Coptidis rhizoma extract co-treated with Aconitic Acid co-treated with the compound] inhibits the reaction [[Streptozocin co-treated with NG-Nitroarginine Methyl Ester] results in increased expression of DDIT3 mRNA] (PMID 38282657)
- [Huang Qi co-treated with Coptidis rhizoma extract co-treated with Aconitic Acid co-treated with the compound] inhibits the reaction [[Streptozocin co-treated with NG-Nitroarginine Methyl Ester] results in decreased expression of EDEM3 mRNA] (PMID 38282657)
- [Huang Qi co-treated with Coptidis rhizoma extract co-treated with Aconitic Acid co-treated with the compound] inhibits the reaction [[Streptozocin co-treated with NG-Nitroarginine Methyl Ester] results in decreased expression of EDEM3 protein] (PMID 38282657)
- [Huang Qi co-treated with Coptidis rhizoma extract co-treated with Aconitic Acid co-treated with the compound] inhibits the reaction [[Streptozocin co-treated with NG-Nitroarginine Methyl Ester] results in increased expression of FN1 protein] (PMID 38282657)
- [Huang Qi co-treated with Coptidis rhizoma extract co-treated with Aconitic Acid co-treated with the compound] inhibits the reaction [[Sugars co-treated with TGFB1 protein] results in increased expression of FN1 protein] (PMID 38282657)
- the compound inhibits the reaction [bisphenol A results in increased activity of GPX1 protein] (PMID 38042274)
- [Huang Qi co-treated with Coptidis rhizoma extract co-treated with Aconitic Acid co-treated with the compound] inhibits the reaction [[Streptozocin co-treated with NG-Nitroarginine Methyl Ester] results in increased expression of HSPA5 mRNA] (PMID 38282657)
- the compound inhibits the reaction [bisphenol A results in increased expression of IL6 protein] (PMID 38042274)
- the compound inhibits the reaction [bisphenol A results in increased secretion of INS protein] (PMID 38042274)
- [Huang Qi co-treated with Coptidis rhizoma extract co-treated with Aconitic Acid co-treated with the compound] inhibits the reaction [[Streptozocin co-treated with NG-Nitroarginine Methyl Ester] results in increased expression of LAMA1 protein] (PMID 38282657)
- [Huang Qi co-treated with Coptidis rhizoma extract co-treated with Aconitic Acid co-treated with the compound] inhibits the reaction [[Streptozocin co-treated with NG-Nitroarginine Methyl Ester] results in increased expression of MIR377] (PMID 38282657)
- [Huang Qi co-treated with Coptidis rhizoma extract co-treated with Aconitic Acid co-treated with the compound] inhibits the reaction [[Streptozocin co-treated with NG-Nitroarginine Methyl Ester] results in increased expression of MIR379] (PMID 38282657)
- [Huang Qi co-treated with Coptidis rhizoma extract co-treated with Aconitic Acid co-treated with the compound] inhibits the reaction [[Streptozocin co-treated with NG-Nitroarginine Methyl Ester] results in increased expression of MIR494] (PMID 38282657)
- [Huang Qi co-treated with Coptidis rhizoma extract co-treated with Aconitic Acid co-treated with the compound] inhibits the reaction [[Streptozocin co-treated with NG-Nitroarginine Methyl Ester] results in increased expression of MIR495] (PMID 38282657)
- the compound inhibits the reaction [bisphenol A results in decreased expression of NFE2L2 protein] (PMID 38042274)
- [Huang Qi co-treated with Coptidis rhizoma extract co-treated with Aconitic Acid co-treated with the compound] inhibits the reaction [[Streptozocin co-treated with NG-Nitroarginine Methyl Ester] results in increased phosphorylation of SMAD2 protein] (PMID 38282657)
- [Huang Qi co-treated with Coptidis rhizoma extract co-treated with Aconitic Acid co-treated with the compound] inhibits the reaction [[Streptozocin co-treated with NG-Nitroarginine Methyl Ester] results in increased phosphorylation of SMAD3 protein] (PMID 38282657)
- the compound inhibits the reaction [bisphenol A results in decreased activity of SOD1 protein] (PMID 38042274)
- [Huang Qi co-treated with Coptidis rhizoma extract co-treated with Aconitic Acid co-treated with the compound] inhibits the reaction [[Streptozocin co-treated with NG-Nitroarginine Methyl Ester] results in increased expression of TGFB1 protein] (PMID 38282657)
- the compound inhibits the reaction [bisphenol A results in increased expression of TNF protein] (PMID 38042274)

Effects on cell and tissue processes:
- the compound inhibits the reaction [bisphenol A results in decreased glucose homeostasis], in Blood (PMID 38042274)
- the compound inhibits the reaction [bisphenol A results in increased negative regulation of glutathione biosynthetic process], in Pancreas, Islets of Langerhans (PMID 38042274)
- the compound inhibits the reaction [bisphenol A results in increased positive regulation of lipid catabolic process], in Pancreas, Islets of Langerhans (PMID 38042274)
- the compound inhibits the reaction [bisphenol A results in increased positive regulation of nitric oxide biosynthetic process], in Pancreas, Islets of Langerhans (PMID 38042274)

Compound: Centella asiatica extract (MeSH C526146)
